Biotin biosynthesis in Escherichia coli O17:K52:H18 (strain UMN026 / ExPEC)

Class: Cofactor biosynthesis

Member: 8-amino-7-oxononanoate synthase, gene bioF (ECUMN_0918), UniProt B7NA75, EC 2.3.1.47
  6-carboxyhexanoyl-[ACP] + L-alanine + H(+) = (8S)-8-amino-7-oxononanoate + holo-[ACP] + CO2 [RHEA:42288]
  Cofactors: pyridoxal 5'-phosphate
  Evidence for the pathway: by sequence model
Member: Pimeloyl-[acyl-carrier protein] methyl ester esterase, gene bioH (ECUMN_3871), UniProt B7NE17, EC 3.1.1.85
  6-carboxyhexanoyl-[ACP] methyl ester + H2O = 6-carboxyhexanoyl-[ACP] + methanol + H(+) [RHEA:42700]
  Location: Cytoplasm
  Function: The physiological role of BioH is to remove the methyl group introduced by BioC when the pimeloyl moiety is complete. It allows to synthesize pimeloyl-ACP via the fatty acid synthetic pathway through the hydrolysis of the ester bonds of pimeloyl-ACP esters.
  Evidence for the pathway: by sequence model

Sub-pathway: biotin from 7,8-diaminononanoate
Step 2 of 2: Biotin synthase, gene bioB (ECUMN_0917), UniProt B7NA74, EC 2.8.1.6
  (4R,5S)-dethiobiotin + (sulfur carrier)-SH + 2 reduced [2Fe-2S]-[ferredoxin] + 2 S-adenosyl-L-methionine = (sulfur carrier)-H + biotin + 2 5'-deoxyadenosine + 2 L-methionine + 2 oxidized [2Fe-2S]-[ferredoxin] [RHEA:22060]
  Cofactors: [4Fe-4S] cluster, [2Fe-2S] cluster
  Evidence for the pathway: by sequence model
